GP1BB: innate immunity interactions
Curated in InnateDB. Organism: Homo sapiens.

- RELA interacts with GP1BB (physical association; GP1BB dna). chromatin immunoprecipitation assays, epithelial cell, cervical cancer cell line, PMID 14527995